Organism: Homo sapiens

Regulation collected from pathway and interaction resources:
CASK (Peripheral plasma membrane protein CASK) acts on [this gene product] [HINT, HPRD, Lit-BM-17, PhosphoPoint; PMID 10993877, 11865057, 14960569, 23864692, 32707033, 12351654, 12151521, 25852190]
MAPK12 (Mitogen-activated protein kinase 12) acts on [this gene product] [BioGRID, HPRD, PhosphoPoint, PhosphoSite, Sparser, iPTMnet; PMID 27416801, 16637659, 15729360, 19066288, 19307009, 20643107]
LCK (Tyrosine-protein kinase Lck) acts on [this gene product] [HPRD, IntAct, Lit-BM-17, NetPath, PhosphoPoint, SPIKE, Wang; PMID 9341123, 25241761, 15699074]
CAMK2A (Calcium/calmodulin-dependent protein kinase type II subunit alpha) activates (majority of sources) or inhibits [this gene product] [CA1, Cui2007, HPRD, HPRD-phos, PhosphoPoint, PhosphoSite, SIGNOR, Wang, iPTMnet, phosphoELM; PMID 12933808, 15044483]
CAMK2G (Calcium/calmodulin-dependent protein kinase type II subunit gamma) acts on [this gene product] [PhosphoPoint, PhosphoSite, RLIMS-P; PMID 12933808, 17156128]
EPB41 (Protein 4.1) activates [this gene product] [CA1, Cui2007, HPRD, SIGNOR, Wang; PMID 7937897, 12807908]
ERBB4 (Receptor tyrosine-protein kinase erbB-4) acts on [this gene product] [HPRD, Lit-BM-17, PhosphoPoint; PMID 12175853, 24550280]
MAP3K3 (Mitogen-activated protein kinase kinase kinase 3) acts on [this gene product] [PhosphoPoint, SPIKE; PMID 14743216, 17145710]
CAMK2B (Calcium/calmodulin-dependent protein kinase type II subunit beta) acts on [this gene product] [PhosphoPoint, PhosphoSite; PMID 12933808]
CAMK2D (Calcium/calmodulin-dependent protein kinase type II subunit delta) acts on [this gene product] [PhosphoPoint, PhosphoSite; PMID 12933808]
CDK1 (Cyclin-dependent kinase 1) acts on [this gene product] [ELM, HPRD, PhosphoSite, REACH, RLIMS-P, SIGNOR, Sparser, iPTMnet; PMID 19066288]
CDK2 (Cyclin-dependent kinase 2) activates [this gene product] [ELM, HPRD, PhosphoSite, REACH, SIGNOR, Sparser, iPTMnet; PMID 19066288]
CTNNA1 (Catenin alpha-1) activates [this gene product] [HPRD, Wang; PMID 9512503]
PBK (Lymphokine-activated killer T-cell-originated protein kinase) acts on [this gene product] [DOMINO, HPRD, IntAct, Lit-BM-17, PhosphoPoint, SPIKE; PMID 10779557]
PRKCA (Protein kinase C alpha type) acts on [this gene product] [PhosphoSite, iPTMnet; PMID 22027822]
Signalling regulators without a cited paper, each activates [this gene product]: CDH1, CTNNB1, CTNND1, MARCHF2 [Wang]
Signalling regulators without a cited paper, each acts on [this gene product]: MAPK7 [HPRD, PhosphoSite, iPTMnet]
APC (Adenomatous polyposis coli protein) regulates transcription of [this gene product] [TRRUST; PMID 21858148]
HSF1 (Heat shock factor protein 1) induces transcription of [this gene product] [ExTRI, NTNU.Curated; PMID 21232033]
SNAI1 (Zinc finger protein SNAI1) represses transcription of [this gene product] [ExTRI, NTNU.Curated; PMID 18725271]
YY1 (Transcriptional repressor protein YY1) induces transcription of [this gene product] [DoRothEA-A, HOCOMOCO, JASPAR, ORegAnno, DoRothEA confidence A; PMID 22951020]
Phosphorylation at Ser122 by MAPK13 [PhosphoSite]; MAPK12 [PhosphoSite]
Phosphorylation at Ser158 by CDK1 [HPRD, PhosphoSite, REACH, SIGNOR, Sparser; PMID 19066288]; CDK2 [HPRD, PhosphoSite, REACH, SIGNOR, Sparser; PMID 19066288]; MAPK12 [PhosphoSite, Sparser; PMID 20643107]; MAPK13 [PhosphoSite]; MAPK7 [HPRD, PhosphoSite]
Phosphorylation at Thr209 by MAPK13 [PhosphoSite]; MAPK12 [PhosphoSite]
Phosphorylation at Ser232 by CAMK2G [KEA, RLIMS-P; PMID 12933808, 17156128]; CAMK2A [HPRD, KEA, SIGNOR, phosphoELM; PMID 12933808]; CAMK2B [KEA; PMID 12933808]; CAMK2D [KEA; PMID 12933808]
Phosphorylation at Ser443 by CDK1 [PhosphoSite, REACH, RLIMS-P, SIGNOR, Sparser; PMID 19066288]; CDK2 [PhosphoSite, REACH, SIGNOR, Sparser; PMID 19066288]; MAPK12 [PhosphoSite]
Phosphorylation at Thr657 by PRKCA [PhosphoSite]
Binding partners, no direction known: ACTN2 [HPRD, SPIKE; PMID 12860415, 16713569]; ADAM17 [DOMINO, HINT, HPRD, IntAct, Lit-BM-17, SPIKE; PMID 12668732, 18930083]; ADGRA2 [HINT, Lit-BM-17; PMID 15021905, 24550280]; ADGRA3 [HPRD, Lit-BM-17; PMID 15021905, 24550280]; ADRB1 [HPRD, InnateDB; PMID 16316992, 24324269]; ANO9 [HINT, Lit-BM-17; PMID 21525870, 24550280]; APC [HINT, IntAct; PMID 21858148, 23185543, 30126976]; CRIPT [BioGRID, HINT, HPRD, Lit-BM-17; PMID 12070168, 18951956, 24550280]; CTNND2 [HINT, IntAct; PMID 24550280, 30126976]; CYSLTR2 [HINT, IntAct, Lit-BM-17; PMID 21525870, 24550280, 30126976]; [this gene product] [HINT, HPRD, NetPath; PMID 11602598, 21858148, 23185531, 37481039, 15699074]; DLGAP1 [HINT, HPRD, Lit-BM-17; PMID 11060025, 9024696, 9115257, 9286858]; EZR [BioGRID, HPRD; PMID 11726633]; FAM163B [HINT, IntAct; PMID 24550280, 30126976]; FRMPD4 [HINT, IntAct; PMID 24550280, 30126976]; FZD4 [Cui2007, HPRD, Wang; PMID 12067714]; FZD7 [Cui2007, HPRD, Wang; PMID 12067714]; GRIA1 [BioGRID, CA1, Cui2007, HINT, HPRD, Wang; PMID 11567040, 12070168, 12933808, 23864692, 9677374]; GRIN2A [CA1, Cui2007, HINT, HPRD, LMPID, Lit-BM-17, Wang; PMID 10336672, 12933808, 8601796]; GRIN2B [HINT, HPRD, IntAct, LMPID, Lit-BM-17; PMID 24550280, 30126976, 35914814, 8601796, 10336672, 11997254]; KCNA3 [HINT, HPRD, SPIKE; PMID 7477295, 9341123]; KCNA4 [HINT, HPRD, LMPID, Lit-BM-17; PMID 12860415, 24550280, 33961781, 7477295, 8938729, 11997254]; KCNA5 [BioGRID, HPRD, Lit-BM-17; PMID 12970345, 16466689, 24550280]; KCNJ12 [HINT, HPRD, Lit-BM-17; PMID 11181181, 24550280, 14960569, 5024025, 15024025]; KCNJ2 [HINT, HPRD; PMID 11181181, 30126976]; KIF13B [HPRD, SPIKE; PMID 10859302, 17145710]; KIF1B [HPRD, Lit-BM-17, SPIKE; PMID 12097473, 24550280, 17145710]; LRP2 [HPRD, SPIKE; PMID 12713445, 16713569]; LRRC1 [HPRD, InnateDB; PMID 11440998]; MRPS34 [HINT, HPRD; PMID 12507520, 30126976]
Binding partners, no direction known: PKP4 [HINT, IntAct; PMID 24550280, 30126976]; PLSCR1 [Cui2007, Wang]; PRR5 [HINT, IntAct; PMID 24550280, 30126976]; RALBP1 [HINT, IntAct; PMID 24550280, 30126976]; SAP18 [Cui2007, Wang]; SAP30 [Cui2007, Wang]; SMAD2 [Cui2007, Wang]; SMAD3 [Cui2007, Wang]; TJAP1 [HPRD, Lit-BM-17; PMID 11602598]

Intercellular roles and location: adherens junction, ecm, extracellular, intracellular, plasma membrane, tight junction
NetPath pathways: Brain-derived neurotrophic factor (BDNF); T Cell Receptor (TCR); Thymic stromal lymphopoietin (TSLP)
SignaLink pathways: T-cell receptor

Target: DLG1
Identifier: Q12959
Protein name: MAGUK scaffold protein DLG1